2-phenylacetylenesulfonamide
Homo sapiens, Comparative Toxicogenomics Database, MeSH C545747

Interactions in context:
- 2-phenylacetylenesulfonamide inhibits the reaction [solanesol inhibits the reaction [Ethanol results in increased cleavage of CASP3 protein]] (PMID 25645596)
- 2-phenylacetylenesulfonamide inhibits the reaction [solanesol promotes the reaction [HSF1 protein binds to STUB1 protein]] (PMID 25645596)

Effects on cell and tissue processes:
- 2-phenylacetylenesulfonamide inhibits the reaction [solanesol inhibits the reaction [Ethanol results in decreased glutathione metabolic process]], in Hepatocytes, Cell Line (PMID 25645596)
- 2-phenylacetylenesulfonamide inhibits the reaction [solanesol inhibits the reaction [[Ethanol results in decreased glutathione metabolic process] which results in decreased abundance of Glutathione]], in Hepatocytes, Cell Line (PMID 25645596)
- 2-phenylacetylenesulfonamide inhibits the reaction [solanesol inhibits the reaction [Ethanol results in increased lipid oxidation]], in Hepatocytes, Cell Line (PMID 25645596)
- 2-phenylacetylenesulfonamide inhibits the reaction [solanesol inhibits the reaction [Ethanol results in increased positive regulation of apoptotic process]], in Hepatocytes, Cell Line (PMID 25645596)
- 2-phenylacetylenesulfonamide inhibits the reaction [solanesol inhibits the reaction [Ethanol results in increased positive regulation of reactive oxygen species biosynthetic process]], in Hepatocytes, Cell Line (PMID 25645596)
